MNXR193606: reaction in the MetaNetX namespace

Reaction: sotolone + H2O = 2-oxobutanoate + H(+) + acetaldehyde
Mass and charge balanced.

The same reaction in each source database:
- MetaCyc RXN-22021: acetaldehyde + 2-oxobutanoate + H+ => sotolon + H2O
